One subsystem of OptFlux repository model iNF518, a genome-scale metabolic model of Lactococcus lactis: 1 reaction and 1 gene.

1. UDPglucose 4 epimerase, EC 5.1.3.2
   UDPglucose <-> UDPgalactose  (cytoplasm)
   Genes: llmg_2233

Subsystem: Lipid Cell Wall Metabolism